Organism: Homo sapiens

Regulation collected from pathway and interaction resources:
- ESR1 (Estrogen receptor) regulates transcription of [this gene product] [HTRIdb; PMID 18414489]
- Binding partners, no direction known: ATP5F1C [HPRD, SPIKE; PMID 16169070]

Intercellular roles and location: ecm regulator, extracellular, intracellular, secreted, secreted peptidase inhibitor

Target: ITIH2
Identifier: P19823
Protein name: Inter-alpha-trypsin inhibitor heavy chain H2